# Gsto1
Organism: Mus musculus
Protein name: Glutathione S-transferase omega-1

Receptors in cell-cell communication lists:
- Ryr1 (Ryanodine receptor 1): listed by LIANA mouse consensus